Pathway: hexose metabolism
Organism: Aspergillus niger

Class: Carbohydrate metabolism

Member: Glucokinase, gene glkA, UniProt Q92407, EC 2.7.1.2, 2.7.1.1
  D-glucose + ATP => D-glucose 6-phosphate + ADP + H(+) [RHEA:17825] PMID:8856049
  a D-hexose + ATP => a D-hexose 6-phosphate + ADP + H(+) [RHEA:22740] PMID:8856049
  D-mannose + ATP => D-mannose 6-phosphate + ADP + H(+) [RHEA:11028] PMID:8856049
  D-glucosamine + ATP => D-glucosamine 6-phosphate + ADP + H(+) [RHEA:10948] PMID:8856049
  Evidence for the pathway: curator inference (PMID:8856049)
